EC 3.4.14.5: dipeptidyl-peptidase IV (BRENDA) (part 13 of 33)
Reaction: release of an N-terminal dipeptide, Xaa-Yaa-/-Zaa-, from a polypeptide, preferentially when Yaa is Pro, provided Zaa is neither Pro nor hydroxyproline
IC50 in Homo sapiens: 0.00035 mM for (2R)-4-(2-benzoylpyrazolidin-1-yl)-4-oxo-1-(2,4,5-trifluorophenyl)butan-2-amine [Ahn 2007]; 0.0005 mM for (2R)-4-[2-[(4-methylphenyl)sulfonyl]pyrazolidin-1-yl]-4-oxo-1-(2,4,5-trifluorophenyl)butan-2-amine [Ahn 2007]; 0.00099 mM for 2-[(3R)-3-amino-4-(2,4,5-trifluorophenyl)butanoyl]-N-phenylpyrazolidine-1-carboxamide [Ahn 2007]; 0.00385 mM for (2R)-4-oxo-4-pyrazolidin-1-yl-1-(2,4,5-trifluorophenyl)butan-2-amine [Ahn 2007]; 0.000004 mM for (3S,4S)-5-(dimethylamino)-2-[(3S)-3-fluoropyrrolidin-1-yl]-5-oxo-4-(4-[1,2,4]triazolo[1,5-a]pyridin-6-ylphenyl)pent-1-en-3-aminium [Duffy 2007a]; 0.000012 mM for (2S,3S)-4-(dimethylamino)-3-(4'-fluorobiphenyl-4-yl)-1-[(3S)-3-fluoropyrrolidin-1-yl]-1,4-dioxobutan-2-aminium [Duffy 2007a]; 0.000016 mM for (2S,3S)-3-[4-[acetyl(methyl)amino]cyclohexyl]-1-[(3S)-3-fluoropyrrolidin-1-yl]-1-oxobutan-2-aminium (0% human serum) [Duffy 2007a]; 0.000022 mM for (2S,3S)-4-(dimethylamino)-3-(4-[[(3-fluorophenyl)carbonyl]amino]cyclohexyl)-1-[(3S)-3-fluoropyrrolidin-1-yl]-1,4-dioxobutan-2-aminium (0% human serum) [Duffy 2007a]; 0.000022 mM for (2S,3S)-3-[4-[(cyclopropylcarbonyl)(methyl)amino]cyclohexyl]-1-[(3S)-3-fluoropyrrolidin-1-yl]-1-oxobutan-2-aminium (0% human serum) [Duffy 2007a]; 0.000024 mM for (2S,3S)-4-(dimethylamino)-3-(4-[[(3-fluorophenyl)carbonyl]amino]cyclohexyl)-1-[(3S)-3-fluoropyrrolidin-1-yl]-1,4-dioxobutan-2-aminium (0% human serum) [Duffy 2007a]; 0.000025 mM for (2S,3S)-4-(dimethylamino)-1-[(3S)-3-fluoropyrrolidin-1-yl]-3-(4-[methyl[(4-methylphenyl)carbonyl]amino]phenyl)-1,4-dioxobutan-2-aminium [Duffy 2007a]; 0.000027 mM for (2S,3S)-1-[(3S)-3-fluoropyrrolidin-1-yl]-3-(4-[[(4-methoxyphenyl)carbonyl](methyl)amino]cyclohexyl)-1-oxobutan-2-aminium (0% human serum) [Duffy 2007a]; 0.000028 mM for (2S,3S)-4-(dimethylamino)-3-(4-[[(4-fluorophenyl)carbonyl](methyl)amino]phenyl)-1-[(3S)-3-fluoropyrrolidin-1-yl]-1,4-dioxobutan-2-aminium [Duffy 2007a]; 0.000029 mM for (2S,3S)-3-[4-[acetyl(methyl)amino]cyclohexyl]-4-(dimethylamino)-1-[(3S)-3-fluoropyrrolidin-1-yl]-1,4-dioxobutan-2-aminium (0% human serum) [Duffy 2007a]; 0.00004 mM for (2S,3S)-3-[4-[acetyl(methyl)amino]cyclohexyl]-1-[(3S)-3-fluoropyrrolidin-1-yl]-1-oxobutan-2-aminium (50% human serum) [Duffy 2007a]; 0.000047 mM for (2S,3S)-3-[4-[(cyclopropylcarbonyl)(methyl)amino]cyclohexyl]-1-[(3S)-3-fluoropyrrolidin-1-yl]-1-oxobutan-2-aminium (50% human serum) [Duffy 2007a]; 0.000048 mM for (1S)-1-(4-[[(2,4-difluorophenyl)sulfonyl]amino]cyclohexyl)-2-[(3S)-3-fluoropyrrolidin-1-yl]-2-oxoethanaminium (0% human serum) [Duffy 2007a]
IC50 in Homo sapiens: 0.000064 mM for (2S,3S)-3-(4'-fluorobiphenyl-4-yl)-1-[(3S)-3-fluoropyrrolidin-1-yl]-1-oxobutan-2-aminium [Duffy 2007a]; 0.000074 mM for (2S,3S)-1-[(3S)-3-fluoropyrrolidin-1-yl]-3-(4-[[(4-methoxyphenyl)carbonyl]amino]cyclohexyl)-1-oxobutan-2-aminium (0% human serum) [Duffy 2007a]; 0.000092 mM for (2S,3S)-4-(dimethylamino)-3-(4-[[(3-fluorophenyl)carbonyl]amino]cyclohexyl)-1-[(3S)-3-fluoropyrrolidin-1-yl]-1,4-dioxobutan-2-aminium (50% human serum) [Duffy 2007a]; 0.000097 mM for (2S,3S)-1-[(3S)-3-fluoropyrrolidin-1-yl]-3-(4-[[(4-methoxyphenyl)carbonyl](methyl)amino]cyclohexyl)-1-oxobutan-2-aminium (50% human serum) [Duffy 2007a]; 0.00015 mM for (2S,3S)-3-[4-[acetyl(methyl)amino]phenyl]-4-(dimethylamino)-1-[(3S)-3-fluoropyrrolidin-1-yl]-1,4-dioxobutan-2-aminium [Duffy 2007a]; 0.00016 mM for (2S,3S)-3-(4-[[(4-fluorophenyl)carbonyl](methyl)amino]phenyl)-1-[(3S)-3-fluoropyrrolidin-1-yl]-1-oxobutan-2-aminium [Duffy 2007a]; 0.00019 mM for (2S,3S)-3-[4-[acetyl(methyl)amino]cyclohexyl]-4-(dimethylamino)-1-[(3S)-3-fluoropyrrolidin-1-yl]-1,4-dioxobutan-2-aminium (50% human serum) [Duffy 2007a]; 0.0002 mM for (2S,3S)-4-(dimethylamino)-3-(4-[[(3-fluorophenyl)carbonyl]amino]cyclohexyl)-1-[(3S)-3-fluoropyrrolidin-1-yl]-1,4-dioxobutan-2-aminium (50% human serum) [Duffy 2007a]; 0.00021 mM for (2S,3S)-3-[4-[acetyl(methyl)amino]phenyl]-1-[(3S)-3-fluoropyrrolidin-1-yl]-1-oxobutan-2-aminium [Duffy 2007a]; 0.00021 mM for (2S,3S)-1-[(3S)-3-fluoropyrrolidin-1-yl]-3-(4-[[(4-methoxyphenyl)carbonyl]amino]cyclohexyl)-1-oxobutan-2-aminium (50% human serum) [Duffy 2007a]; 0.0003 mM for (2S,3S)-3-(4-[[(4-fluorophenyl)carbonyl](methyl)amino]phenyl)-1-[(3S)-3-fluoropyrrolidin-1-yl]-1-oxobutan-2-aminium [Duffy 2007a]; 0.00033 mM for (2S,3S)-3-(4-[[(2,4-difluorophenyl)sulfonyl]amino]cyclohexyl)-4-(dimethylamino)-1-[(3S)-3-fluoropyrrolidin-1-yl]-1,4-dioxobutan-2-aminium (0% human serum) [Duffy 2007a]; 0.00036 mM for (2S,3S)-4-(dimethylamino)-1-[(3S)-3-fluoropyrrolidin-1-yl]-1,4-dioxo-3-[4-([[4-(trifluoromethoxy)phenyl]sulfonyl]amino)cyclohexyl]butan-2-aminium (0% human serum) [Duffy 2007a]; 0.00043 mM for (2S,3S)-4-(dimethylamino)-1-[(3S)-3-fluoropyrrolidin-1-yl]-3-(4-[methyl[(4-methylphenyl)sulfonyl]amino]phenyl)-1,4-dioxobutan-2-aminium [Duffy 2007a]; 0.00044 mM for (2S,3S)-1-[(3S)-3-fluoropyrrolidin-1-yl]-1-oxo-3-[4-([[4-(trifluoromethoxy)phenyl]sulfonyl]amino)cyclohexyl]butan-2-aminium (0% human serum) [Duffy 2007a]; 0.00046 mM for (2S,3S)-3-(4-[[(2,4-difluorophenyl)sulfonyl]amino]cyclohexyl)-1-[(3S)-3-fluoropyrrolidin-1-yl]-1-oxobutan-2-aminium (0% human serum) [Duffy 2007a]
IC50 in Homo sapiens: 0.00051 mM for (2S,3S)-3-(4-[[(2,4-difluorophenyl)sulfonyl]amino]cyclohexyl)-4-(dimethylamino)-1-[(3S)-3-fluoropyrrolidin-1-yl]-1,4-dioxobutan-2-aminium (50% human serum) [Duffy 2007a]; 0.0006 mM for (2S,3S)-3-[4-(acetylamino)phenyl]-1-[(3S)-3-fluoropyrrolidin-1-yl]-1-oxobutan-2-aminium [Duffy 2007a]; 0.00087 mM for (2S,3S)-4-(dimethylamino)-1-[(3S)-3-fluoropyrrolidin-1-yl]-1,4-dioxo-3-[4-[(phenylsulfonyl)amino]phenyl]butan-2-aminium [Duffy 2007a]; 0.00128 mM for (2S,3S)-4-(dimethylamino)-1-[(3S)-3-fluoropyrrolidin-1-yl]-1,4-dioxo-3-[4-([[4-(trifluoromethoxy)phenyl]sulfonyl]amino)cyclohexyl]butan-2-aminium (50% human serum) [Duffy 2007a]; 0.00149 mM for (2S,3S)-3-(4-[[(2,4-difluorophenyl)sulfonyl]amino]cyclohexyl)-1-[(3S)-3-fluoropyrrolidin-1-yl]-1-oxobutan-2-aminium (50% human serum) [Duffy 2007a]; 0.00347 mM for (2S,3S)-1-[(3S)-3-fluoropyrrolidin-1-yl]-1-oxo-3-[4-([[4-(trifluoromethoxy)phenyl]sulfonyl]amino)cyclohexyl]butan-2-aminium (50% human serum) [Duffy 2007a]; 0.000004 mM for (2S,3S,11bS)-3-(3-chlorophenyl)-9,10-dimethoxy-1,3,4,6,7,11b-hexahydro-2H-pyrido[2,1-a]isoquinolin-2-amine [Luebbers 2007]; 0.000004 mM for (2S,3S,11bS)-9,10-dimethoxy-3-(3-methylphenyl)-1,3,4,6,7,11b-hexahydro-2H-pyrido[2,1-a]isoquinolin-2-amine [Luebbers 2007]; 0.000013 mM for (11bS)-9,10-dimethoxy-3-(3-methylphenyl)-1,3,4,6,7,11b-hexahydro-2H-pyrido[2,1-a]isoquinolin-2-amine [Luebbers 2007]; 0.000032 mM for (2R,3S,11bS)-9,10-dimethoxy-3-(3-methylphenyl)-1,3,4,6,7,11b-hexahydro-2H-pyrido[2,1-a]isoquinolin-2-amine [Luebbers 2007]; 0.00005 mM for (2R,3S,11bS)-3-(3-chlorophenyl)-9,10-dimethoxy-1,3,4,6,7,11b-hexahydro-2H-pyrido[2,1-a]isoquinolin-2-amine [Luebbers 2007]; 0.0002 mM for (2S,3S,11bS)-9,10-dimethoxy-3-phenyl-1,3,4,6,7,11b-hexahydro-2H-pyrido[2,1-a]isoquinolin-2-amine [Luebbers 2007, Boehringer 2010]; 0.00022 mM for (11bS)-9,10-dimethoxy-3-phenyl-1,3,4,6,7,11b-hexahydro-2H-pyrido[2,1-a]isoquinolin-2-amine [Luebbers 2007]; 0.00027 mM for (2R,3S,11bS)-9,10-dimethoxy-3-phenyl-1,3,4,6,7,11b-hexahydro-2H-pyrido[2,1-a]isoquinolin-2-amine [Luebbers 2007]; 0.00037 mM for (2S,3S,11bS)-9,10-dimethoxy-3-(4-methylphenyl)-1,3,4,6,7,11b-hexahydro-2H-pyrido[2,1-a]isoquinolin-2-amine [Luebbers 2007]; 0.0006 mM for 1-(3,4-dimethoxyphenyl)-3-(3-methylphenyl)piperidin-4-amine [Luebbers 2007]; 0.00065 mM for (2S,3S,11bS)-9,10-dimethoxy-3-(3-methoxyphenyl)-1,3,4,6,7,11b-hexahydro-2H-pyrido[2,1-a]isoquinolin-2-amine [Luebbers 2007]; 0.00099 mM for (2R,3S,11bS)-9,10-dimethoxy-3-pyridin-2-yl-1,3,4,6,7,11b-hexahydro-2H-pyrido[2,1-a]isoquinolin-2-amine [Luebbers 2007]
IC50 in Homo sapiens: 0.0015 mM for (3S,4R)-3-butyl-1-naphthalen-2-ylpiperidin-4-amine [Luebbers 2007]; 0.00152 mM for (2S,3S,11bS)-9,10-dimethoxy-3-pyridin-2-yl-1,3,4,6,7,11b-hexahydro-2H-pyrido[2,1-a]isoquinolin-2-amine [Luebbers 2007]; 0.0021 mM for (3S,4R)-3-butyl-1-[3-methoxy-5-(trifluoromethyl)phenyl]piperidin-4-amine [Luebbers 2007]; 0.0023 mM for (3S,4R)-3-butyl-1-(3,4,5-trimethoxyphenyl)piperidin-4-amine [Luebbers 2007]; 0.0026 mM for 3-butyl-1-[4-chloro-3-(trifluoromethyl)phenyl]piperidin-4-amine [Luebbers 2007]; 0.0028 mM for (3S,4R)-3-butyl-1-[4-chloro-3-(trifluoromethyl)phenyl]piperidin-4-amine [Luebbers 2007]; 0.0033 mM for (3S,4R)-3-butyl-1-(3,4-dichlorophenyl)piperidin-4-amine [Luebbers 2007]; 0.0035 mM for 3-butyl-1-(diphenylmethyl)piperidin-4-amine [Luebbers 2007]; 0.00373 mM for (2S,3S,11bS)-3-(3,4-dimethylphenyl)-9,10-dimethoxy-1,3,4,6,7,11b-hexahydro-2H-pyrido[2,1-a]isoquinolin-2-amine [Luebbers 2007]; 0.0049 mM for (3S,4R)-3-butyl-1-(3,4-dimethoxyphenyl)piperidin-4-amine [Luebbers 2007]; 0.00513 mM for (2R,3S,11bS)-9,10-dimethoxy-3-(3-methoxyphenyl)-1,3,4,6,7,11b-hexahydro-2H-pyrido[2,1-a]isoquinolin-2-amine [Luebbers 2007]; 0.0052 mM for (3R,4R)-3-butyl-1-(4-phenoxyphenyl)piperidin-4-amine [Luebbers 2007]; 0.0053 mM for 3-butyl-1-naphthalen-1-ylpiperidin-4-amine [Luebbers 2007]; 0.0058 mM for (3S,4R)-3-butyl-1-(6-methoxybiphenyl-3-yl)piperidin-4-amine [Luebbers 2007]; 0.0063 mM for (3R,4R)-3-butyl-1-phenylpiperidin-4-amine [Luebbers 2007]; 0.0084 mM for 3-butyl-1-[3-methoxy-5-(trifluoromethyl)phenyl]piperidin-4-amine [Luebbers 2007]; 0.0089 mM for 1-(3,4-dimethoxyphenyl)-3-pyridin-2-ylpiperidin-4-amine [Luebbers 2007]; 0.00938 mM for (2R,3S,11bS)-3-(3,4-dimethylphenyl)-9,10-dimethoxy-1,3,4,6,7,11b-hexahydro-2H-pyrido[2,1-a]isoquinolin-2-amine [Luebbers 2007]; 0.0094 mM for (3R,4R)-3-butyl-1-naphthalen-2-ylpiperidin-4-amine [Luebbers 2007]; 0.01059 mM for (2R,3S,11bS)-9,10-dimethoxy-3-(4-methylphenyl)-1,3,4,6,7,11b-hexahydro-2H-pyrido[2,1-a]isoquinolin-2-amine [Luebbers 2007]; 0.0134 mM for (3R,4R)-3-butyl-1-(4-methylphenyl)piperidin-4-amine [Luebbers 2007]; 0.0136 mM for 3-butyl-1-(5,6,7,8-tetrahydronaphthalen-1-yl)piperidin-4-amine [Luebbers 2007]; 0.0148 mM for 1-(3,4-dimethoxyphenyl)-3-(4-methylphenyl)piperidin-4-amine [Luebbers 2007]; 0.015 mM for (3S,4R)-3-butyl-1-(4-phenoxyphenyl)piperidin-4-amine [Luebbers 2007]; 0.0184 mM for (3R,4R)-3-butyl-1-(3,4,5-trimethoxyphenyl)piperidin-4-amine [Luebbers 2007]; 0.0186 mM for (3S,4R)-3-butyl-1-cyclohexylpiperidin-4-amine [Luebbers 2007]
IC50 in Homo sapiens: 0.0256 mM for 1-(3,4-dimethoxyphenyl)-3-(3-methoxyphenyl)piperidin-4-amine [Luebbers 2007]; 0.026 mM for (3R,4R)-3-butyl-1-(3,4-dimethoxyphenyl)piperidin-4-amine [Luebbers 2007]; 0.0313 mM for 1-(3,4-dimethoxyphenyl)-3-(3,4-dimethylphenyl)piperidin-4-amine [Luebbers 2007]; 0.0357 mM for (3S,4R)-3-butyl-1-(diphenylmethyl)piperidin-4-amine [Luebbers 2007]; 0.0452 mM for (3S,4R)-3-butyl-1-cyclohexylpiperidin-4-amine [Luebbers 2007]; 0.0947 mM for (3S,4R)-3-butyl-1-(4-methylphenyl)piperidin-4-amine [Luebbers 2007]; 0.142 mM for (3R,4R)-3-butyl-1-(6-methoxybiphenyl-3-yl)piperidin-4-amine [Luebbers 2007]; 0.0000012 mM for (3R,4R)-1-(2-oxo-2H-pyrimido[1,2-b]pyridazin-7-yl)-4-(2,4,5-trifluorophenyl)piperidin-3-aminium (pharmacokinetic properties) [Cox 2007]; 0.000002 mM for (3R,4R)-1-(2-oxo-2H-pyrimido[1,2-b]pyridazin-7-yl)-4-(2,4,5-trifluorophenyl)piperidin-3-aminium [Cox 2007]; 0.000005 mM for (3R,4R)-1-(2-methyl-3-oxo-2,3-dihydro[1,2,4]triazolo[4,3-b]pyridazin-6-yl)-4-(2,4,5-trifluorophenyl)piperidin-3-aminium [Cox 2007]; 0.000005 mM for (3R,4R)-1-[2-(trifluoromethyl)[1,2,4]triazolo[1,5-b]pyridazin-6-yl]-4-(2,4,5-trifluorophenyl)piperidin-3-aminium [Cox 2007]; 0.000006 mM for (3R,4R)-1-(3-ethyl[1,2,4]triazolo[4,3-b]pyridazin-6-yl)-4-(2,4,5-trifluorophenyl)piperidin-3-aminium [Cox 2007]; 0.000006 mM for (3R,4R)-1-(3-methyl[1,2,4]triazolo[4,3-b]pyridazin-6-yl)-4-(2,4,5-trifluorophenyl)piperidin-3-aminium (pharmacokinetic properties) [Cox 2007]; 0.000007 mM for (3R,4R)-1-(2-methyl-4-oxo-3,4-dihydropyrido[3,2-d]pyrimidin-6-yl)-4-(2,4,5-trifluorophenyl)piperidin-3-aminium [Cox 2007]; 0.000007 mM for (3R,4R)-1-pyrido[2,3-b]pyrazin-6-yl-4-(2,4,5-trifluorophenyl)piperidin-3-aminium [Cox 2007]; 0.000008 mM for (3R,4R)-1-(4-cyclopropylpyrido[3,2-d]pyrimidin-6-yl)-4-(2,4,5-trifluorophenyl)piperidin-3-aminium [Cox 2007]; 0.000008 mM for (3R,4R)-1-(2-methyl-4-oxo-4H-pyrimido[1,2-b]pyridazin-7-yl)-4-(2,4,5-trifluorophenyl)piperidin-3-aminium (pharmacokinetic properties) [Cox 2007]; 0.000009 mM for (3R,4R)-1-[3-(trifluoromethyl)[1,2,4]triazolo[4,3-b]pyridazin-6-yl]-4-(2,4,5-trifluorophenyl)piperidin-3-aminium [Cox 2007]; 0.000012 mM for (3R,4R)-1-quinoxalin-2-yl-4-(2,4,5-trifluorophenyl)piperidin-3-aminium [Cox 2007]; 0.000013 mM for (3R,4R)-1-pyrazino[2,3-b]pyrazin-2-yl-4-(2,4,5-trifluorophenyl)piperidin-3-aminium [Cox 2007]; 0.000014 mM for (3R,4R)-1-(4-cyanopyridin-2-yl)-4-(2,4,5-trifluorophenyl)piperidin-3-aminium [Cox 2007]; 0.000016 mM for (3R,4R)-1-[3-(4-fluorophenyl)[1,2,4]triazolo[4,3-b]pyridazin-6-yl]-4-(2,4,5-trifluorophenyl)piperidin-3-aminium [Cox 2007]
IC50 in Homo sapiens: 0.000022 mM for (3R,4R)-1-[2-(trifluoromethyl)imidazo[1,2-b]pyridazin-6-yl]-4-(2,4,5-trifluorophenyl)piperidin-3-aminium [Cox 2007]; 0.000026 mM for (3R,4R)-1-[1,2,4]triazolo[4,3-a]pyrimidin-7-yl-4-(2,4,5-trifluorophenyl)piperidin-3-aminium (pharmacokinetic properties) [Cox 2007]; 0.000031 mM for (3R,4R)-1-[1,2,4]triazolo[4,3-b]pyridazin-6-yl-4-(2,4,5-trifluorophenyl)piperidin-3-aminium [Cox 2007]; 0.000037 mM for (3S,4S)-1-pyrimidin-4-yl-4-(2,4,5-trifluorophenyl)piperidin-3-aminium [Cox 2007]; 0.000043 mM for (3R,4R)-1-pteridin-7-yl-4-(2,4,5-trifluorophenyl)piperidin-3-aminium [Cox 2007]; 0.000054 mM for (3R,4R)-1-quinolin-2-yl-4-(2,4,5-trifluorophenyl)piperidin-3-aminium [Cox 2007]; 0.000058 mM for (3R,4R)-1-pyridin-2-yl-4-(2,4,5-trifluorophenyl)piperidin-3-aminium [Cox 2007]; 0.000063 mM for (3S,4S)-1-pyridazin-3-yl-4-(2,4,5-trifluorophenyl)piperidin-3-aminium [Cox 2007]; 0.000067 mM for (3R,4R)-1-[4-(trifluoromethyl)pyridin-2-yl]-4-(2,4,5-trifluorophenyl)piperidin-3-aminium [Cox 2007]; 0.000082 mM for (3S,4S)-1-pyrazin-2-yl-4-(2,4,5-trifluorophenyl)piperidin-3-aminium [Cox 2007]; 0.00009 mM for (3S,4S)-1-pyrimidin-2-yl-4-(2,4,5-trifluorophenyl)piperidin-3-aminium [Cox 2007]; 0.000111 mM for (3R,4R)-1-[3-(trifluoromethyl)pyridin-2-yl]-4-(2,4,5-trifluorophenyl)piperidin-3-aminium [Cox 2007]; 0.000125 mM for (3R,4R)-1-pyridin-4-yl-4-(2,4,5-trifluorophenyl)piperidin-3-aminium [Cox 2007]; 0.00013 mM for (3R,4R)-1-pyrido[2,3-b]pyrazin-3-yl-4-(2,4,5-trifluorophenyl)piperidin-3-aminium [Cox 2007]; 0.000144 mM for (3R,4R)-1-pyridin-3-yl-4-(2,4,5-trifluorophenyl)piperidin-3-aminium [Cox 2007]; 0.00021 mM for (3R,4R)-1-phenyl-4-(2,4,5-trifluorophenyl)piperidin-3-aminium [Cox 2007]; 0.000463 mM for (3R,4R)-1-[5-(trifluoromethyl)pyridin-2-yl]-4-(2,4,5-trifluorophenyl)piperidin-3-aminium [Cox 2007]; 0.00065 mM for (3R,4R)-1-[6-(trifluoromethyl)pyridin-2-yl]-4-(2,4,5-trifluorophenyl)piperidin-3-aminium [Cox 2007]; 0.0037 mM for (3R,4R)-1-isoquinolin-1-yl-4-(2,4,5-trifluorophenyl)piperidin-3-aminium [Cox 2007]; 0.000005 mM for 3-[6-[(3R,4S)-3-amino-4-(2,4,5-trifluorophenyl)pyrrolidin-1-yl]pyrimidin-4-yl]benzoic acid [Wright 2007]; 0.000014 mM for (3R,4S)-1-[6-(3-nitrophenyl)pyrimidin-4-yl]-4-(2,4,5-trifluorophenyl)pyrrolidin-3-amine [Wright 2007]; 0.000016 mM for 1-(4-[6-[(3R,4S)-3-amino-4-(2,4,5-trifluorophenyl)pyrrolidin-1-yl]pyrimidin-4-yl]phenyl)ethanone [Wright 2007]; 0.000019 mM for 1-(3-[6-[(3R,4S)-3-amino-4-(2,4,5-trifluorophenyl)pyrrolidin-1-yl]pyrimidin-4-yl]phenyl)ethanone [Wright 2007]
IC50 in Homo sapiens: 0.000021 mM for (3R,4S)-1-(6-phenylpyrimidin-4-yl)-4-(2,4,5-trifluorophenyl)pyrrolidin-3-amine [Wright 2007]; 0.000031 mM for (3R,4S)-1-(6-pyridin-3-ylpyrimidin-4-yl)-4-(2,4,5-trifluorophenyl)pyrrolidin-3-amine [Wright 2007]; 0.000032 mM for (3-[6-[(3R,4S)-3-amino-4-(2,4,5-trifluorophenyl)pyrrolidin-1-yl]pyrimidin-4-yl]phenyl)methanol [Wright 2007]; 0.000037 mM for (3R,4S)-1-[6-(6-methoxypyridin-3-yl)pyrimidin-4-yl]-4-(2,4,5-trifluorophenyl)pyrrolidin-3-amine [Wright 2007]; 0.000037 mM for 3-[6-[(3R,4S)-3-amino-4-(2,4,5-trifluorophenyl)pyrrolidin-1-yl]pyrimidin-4-yl]benzonitrile [Wright 2007]; 0.000047 mM for (3R,4S)-1-[6-(3-methoxyphenyl)pyrimidin-4-yl]-4-(2,4,5-trifluorophenyl)pyrrolidin-3-amine [Wright 2007]; 0.000051 mM for (3R,4S)-1-[6-(3-fluorophenyl)pyrimidin-4-yl]-4-(2,4,5-trifluorophenyl)pyrrolidin-3-amine [Wright 2007]; 0.000051 mM for (3R,4S)-1-[6-(4-fluorophenyl)pyrimidin-4-yl]-4-(2,4,5-trifluorophenyl)pyrrolidin-3-amine [Wright 2007]; 0.000057 mM for (3R,4S)-1-[6-(2-fluorophenyl)pyrimidin-4-yl]-4-(2,4,5-trifluorophenyl)pyrrolidin-3-amine [Wright 2007]; 0.00007 mM for 3-[6-[(3R,4S)-3-amino-4-(2,4,5-trifluorophenyl)pyrrolidin-1-yl]pyrimidin-4-yl]phenol [Wright 2007]; 0.000071 mM for (3R,4S)-1-[6-[3-(trifluoromethyl)phenyl]pyrimidin-4-yl]-4-(2,4,5-trifluorophenyl)pyrrolidin-3-amine [Wright 2007]; 0.000093 mM for 2-[6-[(3R,4S)-3-amino-4-(2,4,5-trifluorophenyl)pyrrolidin-1-yl]pyrimidin-4-yl]benzonitrile [Wright 2007]; 0.00012 mM for (3R,4S)-1-[6-(3-nitrophenyl)pyrimidin-4-yl]-4-(2,4,5-trifluorophenyl)pyrrolidin-3-amine [Wright 2007]; 0.00012 mM for (3R,4S)-1-[6-(4-methoxyphenyl)pyrimidin-4-yl]-4-(2,4,5-trifluorophenyl)pyrrolidin-3-amine [Wright 2007]; 0.00013 mM for 4-[6-[(3R,4S)-3-amino-4-(2,4,5-trifluorophenyl)pyrrolidin-1-yl]pyrimidin-4-yl]benzonitrile [Wright 2007]; 0.00014 mM for 7-[(3R,4S)-3-amino-4-(4-fluorophenyl)pyrrolidin-1-yl]-1-cyclopropyl-6-fluoro-4-oxo-1,4-dihydro-1,8-naphthyridine-3-carboxylic acid [Wright 2007]; 0.00015 mM for 7-[(3R,4S)-3-amino-4-phenylpyrrolidin-1-yl]-1-cyclopropyl-6-fluoro-4-oxo-1,4-dihydro-1,8-naphthyridine-3-carboxylic acid [Wright 2007]; 0.00018 mM for (3R,4S)-1-[6-(2-methoxyphenyl)pyrimidin-4-yl]-4-(2,4,5-trifluorophenyl)pyrrolidin-3-amine [Wright 2007]; 0.00019 mM for (3R,4S)-1-[6-(3-chlorophenyl)pyrimidin-4-yl]-4-(2,4,5-trifluorophenyl)pyrrolidin-3-amine [Wright 2007]; 0.0002 mM for 7-[(3R,4S)-3-amino-4-(2-methoxyphenyl)pyrrolidin-1-yl]-1-cyclopropyl-6-fluoro-4-oxo-1,4-dihydro-1,8-naphthyridine-3-carboxylic acid [Wright 2007]
IC50 in Homo sapiens: 0.00023 mM for 1-(2-[6-[(3R,4S)-3-amino-4-(2,4,5-trifluorophenyl)pyrrolidin-1-yl]pyrimidin-4-yl]phenyl)ethanone [Wright 2007]; 0.000261 mM for (3R,4S)-1-[6-(2-chlorophenyl)pyrimidin-4-yl]-4-(2,4,5-trifluorophenyl)pyrrolidin-3-amine [Wright 2007]; 0.00047 mM for (3R,4S)-1-[6-(4-chlorophenyl)pyrimidin-4-yl]-4-(2,4,5-trifluorophenyl)pyrrolidin-3-amine [Wright 2007]; 0.00079 mM for (3R,4S)-4-phenyl-1-(6-phenylpyrimidin-4-yl)pyrrolidin-3-amine [Wright 2007]; 0.001 mM for 7-[(3R,4S)-3-amino-4-(3,4-dichlorophenyl)pyrrolidin-1-yl]-1-cyclopropyl-6-fluoro-4-oxo-1,4-dihydro-1,8-naphthyridine-3-carboxylic acid [Wright 2007]; 0.0013 mM for (3R,4S)-1-[6-[3-(trifluoromethoxy)phenyl]pyrimidin-4-yl]-4-(2,4,5-trifluorophenyl)pyrrolidin-3-amine [Wright 2007]; 0.0014 mM for 3-[6-[(3R,4S)-3-amino-4-phenylpyrrolidin-1-yl]pyrimidin-4-yl]benzonitrile [Wright 2007]; 0.002 mM for 7-[(3R,4R)-3-amino-4-(2-methoxyphenyl)pyrrolidin-1-yl]-1-cyclopropyl-6-fluoro-4-oxo-1,4-dihydro-1,8-naphthyridine-3-carboxylic acid [Wright 2007]; 0.0023 mM for (3R,4S)-1-[6-(4-methoxyphenyl)pyrimidin-4-yl]-4-phenylpyrrolidin-3-amine [Wright 2007]; 0.0029 mM for (3R,4S)-1-[6-(3-chlorophenyl)pyrimidin-4-yl]-4-phenylpyrrolidin-3-amine [Wright 2007]; 0.000002 mM for (2R)-4-[8-(1H-imidazol-1-ylmethyl)-2-(trifluoromethyl)-5,6-dihydro[1,2,4]triazolo[1,5-a]pyrazin-7(8H)-yl]-4-oxo-1-(2,4,5-trifluorophenyl)butan-2-amine (mixture of diastereomers at position 8) [Kowalchick 2007]; 0.000004 mM for (2R)-4-oxo-4-[(8R)-2-(trifluoromethyl)-8-[4-(trifluoromethyl)benzyl]-5,6-dihydro[1,2,4]triazolo[1,5-a]pyrazin-7(8H)-yl]-1-(2,4,5-trifluorophenyl)butan-2-amine [Kowalchick 2007]; 0.000004 mM for (2R)-4-[(8R)-8-(4-fluorobenzyl)-2-(trifluoromethyl)-5,6-dihydro[1,2,4]triazolo[1,5-a]pyrazin-7(8H)-yl]-4-oxo-1-(2,4,5-trifluorophenyl)butan-2-amine [Kowalchick 2007]; 0.000004 mM for (2R)-4-oxo-4-[8-(1H-pyrazol-1-ylmethyl)-2-(trifluoromethyl)-5,6-dihydro[1,2,4]triazolo[1,5-a]pyrazin-7(8H)-yl]-1-(2,4,5-trifluorophenyl)butan-2-amine (mixture of diastereomers at position 9) [Kowalchick 2007]; 0.000005 mM for (2R)-4-oxo-4-[(8R)-8-(1H-1,2,4-triazol-1-ylmethyl)-2-(trifluoromethyl)-5,6-dihydro[1,2,4]triazolo[1,5-a]pyrazin-7(8H)-yl]-1-(2,4,5-trifluorophenyl)butan-2-amine [Kowalchick 2007]; 0.000007 mM for (2R)-4-[(8R)-8-(cyclopropylmethyl)-2-(trifluoromethyl)-5,6-dihydro[1,2,4]triazolo[1,5-a]pyrazin-7(8H)-yl]-4-oxo-1-(2,4,5-trifluorophenyl)butan-2-amine [Kowalchick 2007]; 0.000011 mM for (2R)-4-[(8R)-8-[(1-fluorocyclopropyl)methyl]-2-(trifluoromethyl)-5,6-dihydro[1,2,4]triazolo[1,5-a]pyrazin-7(8H)-yl]-4-oxo-1-(2,4,5-trifluorophenyl)butan-2-amine (single diastereoisomer, configuration at F unknown) [Kowalchick 2007]
IC50 in Homo sapiens: 0.000012 mM for 1-[[(8R)-7-[(3R)-3-amino-4-(2,4,5-trifluorophenyl)butanoyl]-2-(trifluoromethyl)-5,6,7,8-tetrahydro[1,2,4]triazolo[1,5-a]pyrazin-8-yl]methyl]cyclopropanol (single diastereoisomer, configuration at OH unknown) [Kowalchick 2007]; 0.000014 mM for 1-[[(8R)-7-[(3R)-3-amino-4-(2,4,5-trifluorophenyl)butanoyl]-2-(trifluoromethyl)-5,6,7,8-tetrahydro[1,2,4]triazolo[1,5-a]pyrazin-8-yl]methyl]cyclopropanol (single diastereoisomer, configuration at OH unknown) [Kowalchick 2007]; 0.000018 mM for (2R)-4-[(8R)-8-[(1-fluorocyclopropyl)methyl]-2-(trifluoromethyl)-5,6-dihydro[1,2,4]triazolo[1,5-a]pyrazin-7(8H)-yl]-4-oxo-1-(2,4,5-trifluorophenyl)butan-2-amine (single diastereoisomer, configuration at F unknown) [Kowalchick 2007]; 0.000025 mM for (2R)-4-[(8R)-8-methyl-2-(trifluoromethyl)-5,6-dihydro[1,2,4]triazolo[1,5-a]pyrazin-7(8H)-yl]-4-oxo-1-(2,4,5-trifluorophenyl)butan-2-amine [Kowalchick 2007]; 0.000059 mM for (2R)-4-oxo-4-[2-(trifluoromethyl)-5,6-dihydro[1,2,4]triazolo[1,5-a]pyrazin-7(8H)-yl]-1-(2,4,5-trifluorophenyl)butan-2-amine [Kowalchick 2007]; 0.000068 mM for (2R)-4-oxo-4-(2-phenyl-5,6-dihydro[1,2,4]triazolo[1,5-a]pyrazin-7(8H)-yl)-1-(2,4,5-trifluorophenyl)butan-2-amine [Kowalchick 2007]; 0.000071 mM for (2R)-4-(2-cyclopropyl-5,6-dihydro[1,2,4]triazolo[1,5-a]pyrazin-7(8H)-yl)-4-oxo-1-(2,4,5-trifluorophenyl)butan-2-amine [Kowalchick 2007]; 0.0001 mM for (2R)-4-(5,6-dihydro[1,2,4]triazolo[1,5-a]pyrazin-7(8H)-yl)-4-oxo-1-(2,4,5-trifluorophenyl)butan-2-amine [Kowalchick 2007]; 0.000274 mM for (2R)-4-[(8S)-8-methyl-2-(trifluoromethyl)-5,6-dihydro[1,2,4]triazolo[1,5-a]pyrazin-7(8H)-yl]-4-oxo-1-(2,4,5-trifluorophenyl)butan-2-amine [Kowalchick 2007]; 0.0000029 mM for 3-[1-amino-2-[(1S,5R)-2-azabicyclo[3.1.0]hex-2-yl]-2-oxoethyl]-5,7-dimethyltricyclo[3.3.1.13,7]decan-1-ol [Simpkins 2007]; 0.00001 mM for 3-[1-amino-2-[(1S,5R)-2-azabicyclo[3.1.0]hex-2-yl]-2-oxoethyl]tricyclo[3.3.1.13,7]decan-1-ol [Simpkins 2007]; 0.000014 mM for 5-[1-amino-2-[(1S,5R)-2-azabicyclo[3.1.0]hex-2-yl]-2-oxoethyl]tricyclo[3.3.1.13,7]decane-1,3-diol [Simpkins 2007]; 0.000028 mM for 3-[1-amino-2-oxo-2-(1,3-thiazolidin-3-yl)ethyl]tricyclo[3.3.1.13,7]decan-1-ol [Simpkins 2007]; 0.000049 mM for 3-(1-amino-2-oxo-2-pyrrolidin-1-ylethyl)tricyclo[3.3.1.13,7]decan-1-ol [Simpkins 2007]; 0.000112 mM for (2S)-1-[(1S,5R)-2-azabicyclo[3.1.0]hex-2-yl]-4-methyl-3-(1-methylethyl)-1-oxopentan-2-amine [Simpkins 2007]; 0.00027 mM for 5-[1-amino-2-(3-azabicyclo[3.1.0]hex-3-yl)-2-oxoethyl]tricyclo[3.3.1.13,7]decane-1,3-diol [Simpkins 2007]
IC50 in Homo sapiens: 0.000356 mM for (2S)-1-[(1S,5R)-2-azabicyclo[3.1.0]hex-2-yl]-3,3-dimethyl-1-oxobutan-2-amine [Simpkins 2007]; 0.00053 mM for (2S,3S)-2-amino-1-((1S,5S)-2-azabicyclo[3.1.0]hexan-2-yl)-3-methylpentan-1-one [Simpkins 2007]; 0.000607 mM for 3-[1-amino-2-[(1S,5R)-2-azabicyclo[3.1.0]hex-2-yl]-2-oxoethyl]-5,7-dimethyltricyclo[3.3.1.13,7]decan-1-ol [Simpkins 2007]; 0.000731 mM for (2S,3R)-1-[(1S,5R)-2-azabicyclo[3.1.0]hex-2-yl]-3-methyl-1-oxopentan-2-amine [Simpkins 2007]; 0.000877 mM for (2S)-1-[(1S,5R)-2-azabicyclo[3.1.0]hex-2-yl]-3-(4-chlorophenyl)-1-oxopropan-2-amine [Simpkins 2007]; 0.00101 mM for 1-[(1S,5R)-2-azabicyclo[3.1.0]hex-2-yl]-4,4-dimethyl-1-oxopentan-2-amine [Simpkins 2007]; 0.001065 mM for (2S)-1-[(1S,5R)-2-azabicyclo[3.1.0]hex-2-yl]-3-methyl-1-oxobutan-2-amine [Simpkins 2007]; 0.00142 mM for 3-[1-amino-2-(2H-isoindol-2-yl)-2-oxoethyl]tricyclo[3.3.1.13,7]decan-1-ol [Simpkins 2007]; 0.001944 mM for 3-[1-amino-2-[(1R,5S)-2-azabicyclo[3.1.0]hex-2-yl]-2-oxoethyl]tricyclo[3.3.1.13,7]decan-1-ol [Simpkins 2007]; 0.003007 mM for 4-[(2S)-2-amino-3-[(1S,5R)-2-azabicyclo[3.1.0]hex-2-yl]-3-oxopropyl]phenol [Simpkins 2007]; 0.003081 mM for 5-([2-[(1S,5R)-2-azabicyclo[3.1.0]hex-2-yl]-2-oxoethyl]amino)tricyclo[3.3.1.13,7]decane-1,3-diol [Simpkins 2007]; 0.003257 mM for (2S)-1-[(1S,5R)-2-azabicyclo[3.1.0]hex-2-yl]-1-oxohexan-2-amine [Simpkins 2007]; 0.003311 mM for 3-[1-amino-2-(4,5-dihydro-1H-pyrazol-1-yl)-2-oxoethyl]tricyclo[3.3.1.13,7]decan-1-ol [Simpkins 2007]; 0.003653 mM for (2S)-1-[(1S,5R)-2-azabicyclo[3.1.0]hex-2-yl]-1-oxo-3-phenylpropan-2-amine [Simpkins 2007]; 0.0000011 mM for 4-[[(3R,4R)-3-amino-4-[[(2R)-2-cyanocyclopentyl]carbonyl]pyrrolidin-1-yl]methyl]-2,6-dimethylbenzonitrile [Corbett 2007]; 0.0000013 mM for 4-[[(3R,4R)-3-amino-4-[[(2R)-2-cyanocyclopentyl]carbonyl]pyrrolidin-1-yl]methyl]-2-methylbenzonitrile [Corbett 2007]; 0.0000024 mM for (2S)-1-[[(3R,4R)-4-amino-1-(4-cyanobenzyl)pyrrolidin-3-yl]carbonyl]pyrrolidine-2-carbonitrile [Corbett 2007]; 0.000003 mM for (1R)-2-[[(3R,4R)-4-amino-1-[1-[4-(1H-1,2,4-triazol-1-yl)phenyl]ethyl]pyrrolidin-3-yl]carbonyl]cyclopentanecarbonitrile [Corbett 2007]; 0.0000032 mM for (2S)-1-([(3R,4R)-4-amino-1-[4-(1H-1,2,4-triazol-1-yl)benzyl]pyrrolidin-3-yl]carbonyl)pyrrolidine-2-carbonitrile [Corbett 2007]; 0.0000033 mM for (2S)-1-[[(3R,4R)-4-amino-1-(3-cyano-4-fluorobenzyl)pyrrolidin-3-yl]carbonyl]pyrrolidine-2-carbonitrile [Corbett 2007]; 0.0000034 mM for 1-[(3R,4R)-3-amino-4-[[(2R)-2-cyanocyclopentyl]carbonyl]pyrrolidin-1-yl]indane-5-carbonitrile [Corbett 2007]
IC50 in Homo sapiens: 0.0000035 mM for (1R)-2-[[(3R,4R)-4-amino-1-(3,4-dihydro-2H-chromen-4-yl)pyrrolidin-3-yl]carbonyl]cyclopentanecarbonitrile [Corbett 2007]; 0.0000036 mM for (2S)-1-[[(3R,4R)-4-amino-1-(3-cyano-4-fluorobenzyl)pyrrolidin-3-yl]carbonyl]pyrrolidine-2-carbonitrile [Corbett 2007]; 0.0000038 mM for (1R)-2-([(3R,4R)-4-amino-1-[2-methyl-4-(1H-1,2,4-triazol-1-yl)benzyl]pyrrolidin-3-yl]carbonyl)cyclopentanecarbonitrile [Corbett 2007]; 0.0000047 mM for 4-[[(3R,4R)-3-amino-4-[[(2R)-2-cyanocyclopentyl]carbonyl]pyrrolidin-1-yl]methyl]-2,6-diethylbenzonitrile [Corbett 2007]; 0.0000053 mM for (1R,3S)-2-([(3R,4R)-4-amino-1-[4-(5-methyl-1,3,4-oxadiazol-2-yl)benzyl]pyrrolidin-3-yl]carbonyl)-3-fluorocyclopentanecarbonitrile [Corbett 2007]; 0.0000053 mM for (2S)-1-([(3R,4R)-4-amino-1-[4-(3-methyl-1H-1,2,4-triazol-1-yl)benzyl]pyrrolidin-3-yl]carbonyl)pyrrolidine-2-carbonitrile [Corbett 2007]; 0.0000054 mM for (2S)-1-([(3R,4R)-4-amino-1-[4-(2H-1,2,3-triazol-2-yl)benzyl]pyrrolidin-3-yl]carbonyl)pyrrolidine-2-carbonitrile [Corbett 2007]; 0.0000055 mM for (1R)-2-([(3R,4R)-4-amino-1-[1-(4-ethynylphenyl)ethyl]pyrrolidin-3-yl]carbonyl)cyclopentanecarbonitrile [Corbett 2007]; 0.0000062 mM for (2S)-1-[[(3R,4R)-4-amino-1-(quinolin-3-ylmethyl)pyrrolidin-3-yl]carbonyl]pyrrolidine-2-carbonitrile [Corbett 2007]; 0.0000067 mM for (2S)-1-([(3R,4R)-4-amino-1-[4-(1H-pyrazol-5-yl)benzyl]pyrrolidin-3-yl]carbonyl)pyrrolidine-2-carbonitrile [Corbett 2007]; 0.0000085 mM for (2S)-1-([(3R,4R)-4-amino-1-[4-(5-methyl-1,3,4-oxadiazol-2-yl)benzyl]pyrrolidin-3-yl]carbonyl)pyrrolidine-2-carbonitrile [Corbett 2007]; 0.00001 mM for (2S)-1-([(3R,4R)-4-amino-1-[4-(1,2,3-thiadiazol-4-yl)benzyl]pyrrolidin-3-yl]carbonyl)pyrrolidine-2-carbonitrile [Corbett 2007]; 0.00001 mM for (2S)-1-([(3R,4R)-4-amino-1-[4-(1-methyl-1H-pyrazol-4-yl)benzyl]pyrrolidin-3-yl]carbonyl)pyrrolidine-2-carbonitrile [Corbett 2007]; 0.000027 mM for (3R,4R)-4-(pyrrolidin-1-ylcarbonyl)-1-(quinolin-3-ylmethyl)pyrrolidin-3-amine [Corbett 2007]; 0.00003 mM for (3R,4R)-4-(pyrrolidin-1-ylcarbonyl)-1-[4-(1H-tetrazol-1-yl)benzoyl]pyrrolidin-3-amine [Corbett 2007]; 0.000038 mM for (3R,4R)-4-(pyrrolidin-1-ylcarbonyl)-1-(quinolin-6-ylcarbonyl)pyrrolidin-3-amine [Corbett 2007]; 0.00004 mM for (3R,4R)-4-(pyrrolidin-1-ylcarbonyl)-1-[4-(1H-1,2,4-triazol-1-yl)benzoyl]pyrrolidin-3-amine [Corbett 2007]; 0.000042 mM for (3R,4R)-1-(1,3-benzothiazol-6-ylcarbonyl)-4-(pyrrolidin-1-ylcarbonyl)pyrrolidin-3-amine [Corbett 2007]; 0.000046 mM for (1R)-2-([(3R,4R)-4-amino-1-[3-methyl-4-(1H-1,2,4-triazol-1-yl)benzyl]pyrrolidin-3-yl]carbonyl)cyclopentanecarbonitrile [Corbett 2007]
IC50 in Homo sapiens: 0.000047 mM for (3R,4R)-1-(isoquinolin-3-ylcarbonyl)-4-(pyrrolidin-1-ylcarbonyl)pyrrolidin-3-amine [Corbett 2007]; 0.00005 mM for (3R,4R)-4-(pyrrolidin-1-ylcarbonyl)-1-[4-(1H-tetrazol-1-yl)benzyl]pyrrolidin-3-amine [Corbett 2007]; 0.000062 mM for (3R,4R)-1-(1,3-benzothiazol-2-ylcarbonyl)-4-(pyrrolidin-1-ylcarbonyl)pyrrolidin-3-amine [Corbett 2007]; 0.000069 mM for (3R,4R)-4-(pyrrolidin-1-ylcarbonyl)-1-[4-(1H-1,2,4-triazol-1-yl)benzyl]pyrrolidin-3-amine [Corbett 2007]; 0.000078 mM for 5-[[(3R,4R)-3-amino-4-(pyrrolidin-1-ylcarbonyl)pyrrolidin-1-yl]methyl]-2-fluorobenzonitrile [Corbett 2007]; 0.000079 mM for (3R,4R)-1-(2-naphthoyl)-4-(pyrrolidin-1-ylcarbonyl)pyrrolidin-3-amine [Corbett 2007]; 0.00008 mM for (3R,4R)-1-(3,4-difluorobenzyl)-4-(pyrrolidin-1-ylcarbonyl)pyrrolidin-3-amine [Corbett 2007]; 0.000081 mM for 4-[[(3R,4R)-3-amino-4-(pyrrolidin-1-ylcarbonyl)pyrrolidin-1-yl]methyl]benzonitrile [Corbett 2007]; 0.000083 mM for (3R,4R)-1-[1-methyl-1-(4-nitrophenyl)ethyl]-4-(pyrrolidin-1-ylcarbonyl)pyrrolidin-3-amine [Corbett 2007]; 0.000086 mM for (3R,4R)-1-[(5-chloro-1-benzofuran-2-yl)carbonyl]-4-(pyrrolidin-1-ylcarbonyl)pyrrolidin-3-amine [Corbett 2007]; 0.000091 mM for (3R,4R)-4-(pyrrolidin-1-ylcarbonyl)-1-[4-(1,2,3-thiadiazol-4-yl)benzyl]pyrrolidin-3-amine [Corbett 2007]; 0.00049 mM for (3R,4R)-4-(pyrrolidin-1-ylcarbonyl)-1-(quinolin-3-ylcarbonyl)pyrrolidin-3-amine [Corbett 2007]; 0.000008 mM for 7-(aminomethyl)-6-(2-chlorophenyl)-1-methyl-1H-benzimidazole-5-carbonitrile [Wallace 2008]; 0.000011 mM for 1-[6-(2-chlorophenyl)-1-methyl-2-pyridin-3-yl-1H-benzimidazol-7-yl]methanamine [Wallace 2008]; 0.000032 mM for 7-(aminomethyl)-6-(2-chlorophenyl)-1-methyl-1H-benzimidazole-5-carboxamide [Wallace 2008]; 0.00005 mM for 1-[5-bromo-6-(2-chlorophenyl)-1-methyl-1H-benzimidazol-7-yl]methanamine [Wallace 2008]; 0.000052 mM for 7-(aminomethyl)-6-(2-chlorophenyl)-1-methyl-1,3-dihydro-2H-benzimidazol-2-one [Wallace 2008]; 0.000061 mM for 1-[6-(2-chlorophenyl)-1-methyl-1H-1,2,3-benzotriazol-7-yl]methanamine [Wallace 2008]; 0.000062 mM for 1-[6-(2,4-dichlorophenyl)-1-methyl-1H-benzimidazol-7-yl]methanamine [Wallace 2008]; 0.000063 mM for 1-[6-(2-chlorophenyl)-1-methyl-1H-benzimidazol-7-yl]methanamine [Wallace 2008]; 0.000066 mM for 1-[6-(2,4-dichlorophenyl)-1-ethyl-1H-benzimidazol-7-yl]methanamine [Wallace 2008]; 0.000066 mM for 1-[6-(2-chlorophenyl)-2-methoxy-1-methyl-1H-benzimidazol-7-yl]methanamine [Wallace 2008]; 0.000096 mM for 2-[7-(aminomethyl)-6-(2-chlorophenyl)-1H-benzimidazol-1-yl]ethanol [Wallace 2008]
IC50 in Homo sapiens: 0.000097 mM for 1-[6-(2-chlorophenyl)-2-ethyl-1-methyl-1H-benzimidazol-7-yl]methanamine [Wallace 2008]; 0.000098 mM for 1-[1-methyl-6-(2-methylphenyl)-1H-benzimidazol-7-yl]methanamine [Wallace 2008]; 0.000102 mM for 1-[1-benzyl-6-(2-chlorophenyl)-1H-benzimidazol-7-yl]methanamine [Wallace 2008]; 0.00016 mM for 1-[6-(2-chlorophenyl)-1,2-dimethyl-1H-benzimidazol-7-yl]methanamine [Wallace 2008]; 0.00032 mM for 1-[6-(2-chloro-5-fluorophenyl)-1-methyl-1H-benzimidazol-7-yl]methanamine [Wallace 2008]; 0.0004 mM for [2-[7-(aminomethyl)-1-methyl-1H-benzimidazol-6-yl]phenyl]methanol [Wallace 2008]; 0.00063 mM for 1-[6-(2,4-dichlorophenyl)-1H-benzimidazol-7-yl]methanamine [Wallace 2008]; 0.00079 mM for 1-[6-(2,4-difluorophenyl)-1-methyl-1H-benzimidazol-7-yl]methanamine [Wallace 2008]; 0.001 mM for 1-(1-methyl-6-phenyl-1H-benzimidazol-7-yl)methanamine [Wallace 2008]; 0.0016 mM for 2-[7-(aminomethyl)-1-methyl-1H-benzimidazol-6-yl]phenol [Wallace 2008]; 0.002 mM for 1-[6-(2-methoxyphenyl)-1-methyl-1H-benzimidazol-7-yl]methanamine [Wallace 2008]; 0.004 mM for 2-[7-(aminomethyl)-1-methyl-1H-benzimidazol-6-yl]benzamide [Wallace 2008]; 0.000009 mM for 5-(aminomethyl)-6-(2,4-dichlorophenyl)-N2-(2-methoxyethyl)-N2-methylpyrimidine-2,4-diamine (pH 8.0, 37°C) [Lu 2007]; 0.000011 mM for P-[(3S)-3-amino-2-oxopyrrolidin-1-yl]phosphonic diamide (pH 8.0, 37°C) [Lu 2007]; 0.000012 mM for 1-[amino(cyclohexyl)acetyl]pyrrolidine-2-carbonitrile (pH 8.0, 37°C) [Lu 2007]; 0.000021 mM for N,N-diallyl-3-(bicyclo[3.2.0]hept-6-ylsulfonyl)-1H-1,2,4-triazole-1-carboxamide (pH 8.0, 37°C) [Lu 2007]; 0.000021 mM for [(R)-amino[(3S)-3-amino-2-oxopiperidin-1-yl]phosphoryl]sulfamic acid (pH 8.0, 37°C) [Lu 2007]; 0.000022 mM for 6-[[2-([2-[(2S)-2-cyanopyrrolidin-1-yl]-2-oxoethyl]amino)ethyl]amino]nicotinonitrile (pH 8.0, 37°C) [Lu 2007]; 0.000025 mM for [(R)-amino[(3S)-3-amino-2-oxoazepan-1-yl]phosphoryl]sulfamic acid (pH 8.0, 37°C) [Lu 2007]; 0.000039 mM for (1S)-1-cyclohexyl-2-(3,3-difluoropyrrolidin-1-yl)-2-oxoethanamine (pH 8.0, 37°C) [Lu 2007]; 0.000073 mM for (1S)-1-cyclohexyl-2-(3,3-difluoropyrrolidin-1-yl)-2-oxoethanamine (pH 8.0, 37°C) [Lu 2007]; 0.00011 mM for (1S)-1-cyclohexyl-2-oxo-2-(3,3,4,4-tetrafluoropyrrolidin-1-yl)ethanamine (pH 8.0, 37°C) [Lu 2007]; 0.00017 mM for (1S)-1-cyclohexyl-2-(3-fluoropyrrolidin-1-yl)-2-oxoethanamine (pH 8.0, 37°C) [Lu 2007]; 0.00025 mM for 3-(aminomethyl)-2-isobutyl-4-phenylisoquinolin-1(2H)-one (pH 8.0, 37°C) [Lu 2007]; 0.00032 mM for (1R,4R,6S,10S)-6,10-dihydroxy-4-methyl-2-oxabicyclo[4.3.1]dec-7-ene-8-carboxylic acid (pH 8.0, 37°C) [Lu 2007]

References:
[Ahn 2007] Ahn, J.H.; Shin, M.S.; Jun, M.A.; Jung, S.H.; Kang, S.K.; Kim, K.R.; Rhee, S.D.; Kang, N.S.; Kim, S.Y.; Sohn, S.K.; Kim, S.G.; Jin, M.S.; Lee, J.O.; Cheon, H.G.; Kim, S.S. Synthesis, biological evaluation and structural determination of beta-aminoacyl-containing cyclic hydrazine derivatives as dipeptidyl peptidase IV (DPP-IV) inhibitors (2007), Bioorg. Med. Chem. Lett., 17, 2622-2628.
[Duffy 2007a] Duffy, J.L.; Kirk, B.A.; Wang, L.; Eiermann, G.J.; He, H.; Leiting, B.; Lyons, K.A.; Patel, R.A.; Patel, S.B.; Petrov, A.; Scapin, G.; Wu, J.K.; Thornberry, N.A.; Weber, A.E. 4-Aminophenylalanine and 4-aminocyclohexylalanine derivatives as potent, selective, and orally bioavailable inhibitors of dipeptidyl peptidase IV (2007), Bioorg. Med. Chem. Lett., 17, 2879-2885.
[Luebbers 2007] Luebbers, T.; Boehringer, M.; Gobbi, L.; Hennig, M.; Hunziker, D.; Kuhn, B.; Loeffler, B.; Mattei, P.; Narquizian, R.; Peters, J.U.; Ruff, Y.; Wessel, H.P.; Wyss, P. 1,3-disubstituted 4-aminopiperidines as useful tools in the optimization of the 2-aminobenzo[a]quinolizine dipeptidyl peptidase IV inhibitors (2007), Bioorg. Med. Chem. Lett., 17, 2966-2970.
[Cox 2007] Cox, J.M.; Harper, B.; Mastracchio, A.; Leiting, B.; Sinha Roy, R.; Patel, R.A.; Wu, J.K.; Lyons, K.A.; He, H.; Xu, S.; Zhu, B.; Thornberry, N.A.; Weber, A.E.; Edmondson, S.D. Discovery of 3-aminopiperidines as potent, selective, and orally bioavailable dipeptidyl peptidase IV inhibitors (2007), Bioorg. Med. Chem. Lett., 17, 4579-4583.
[Wright 2007] Wright, S.W.; Ammirati, M.J.; Andrews, K.M.; Brodeur, A.M.; Danley, D.E.; Doran, S.D.; Lillquist, J.S.; Liu, S.; McClure, L.D.; McPherson, R.K.; Olson, T.V.; Orena, S.J.; Parker, J.C.; Rocke, B.N.; Soeller, W.C.; Soglia, C.B.; Treadway, J.L.; Vanvolkenburg, M.A.; Zhao, Z.; Cox, E.D. (3R,4S)-4-(2,4,5-Trifluorophenyl)-pyrrolidin-3-ylamine inhibitors of dipeptidyl peptidase IV: synthesis, in vitro, in vivo, and X-ray crystallographic characterization (2007), Bioorg. Med. Chem. Lett., 17, 5638-5642.
[Kowalchick 2007] Kowalchick, J.E.; Leiting, B.; Pryor, K.D.; Marsilio, F.; Wu, J.K.; He, H.; Lyons, K.A.; Eiermann, G.J.; Petrov, A.; Scapin, G.; Patel, R.A.; Thornberry, N.A.; Weber, A.E.; Kim, D. Design, synthesis, and biological evaluation of triazolopiperazine-based beta-amino amides as potent, orally active dipeptidyl peptidase IV (DPP-4) inhibitors (2007), Bioorg. Med. Chem. Lett., 17, 5934-5939.
[Simpkins 2007] Simpkins, L.M.; Bolton, S.; Pi, Z.; Sutton, J.C.; Kwon, C.; Zhao, G.; Magnin, D.R.; Augeri, D.J.; Gungor, T.; Rotella, D.P.; Sun, Z.; Liu, Y.; Slusarchyk, W.S.; Marcinkeviciene, J.; Robertson, J.G.; Wang, A.; Robl, J.A.; Atwal, K.S.; Zahler, R.L.; Parker, R.A.; Kirby, M.S.; Hamann, L.G. Potent non-nitrile dipeptidic dipeptidyl peptidase IV inhibitors (2007), Bioorg. Med. Chem. Lett., 17, 6476-6480.
[Corbett 2007] Corbett, J.W.; Dirico, K.; Song, W.; Boscoe, B.P.; Doran, S.D.; Boyer, D.; Qiu, X.; Ammirati, M.; Vanvolkenburg, M.A.; McPherson, R.K.; Parker, J.C.; Cox, E.D. Design and synthesis of potent amido- and benzyl-substituted cis-3-amino-4-(2-cyanopyrrolidide)pyrrolidinyl DPP-IV inhibitors (2007), Bioorg. Med. Chem. Lett., 17, 6707-6713.
[Wallace 2008] Wallace, M.B.; Feng, J.; Zhang, Z.; Skene, R.J.; Shi, L.; Caster, C.L.; Kassel, D.B.; Xu, R.; Gwaltney, S.L. Structure-based design and synthesis of benzimidazole derivatives as dipeptidyl peptidase IV inhibitors (2008), Bioorg. Med. Chem. Lett., 18, 2362-2367.
[Lu 2007] Lu, I.L.; Tsai, K.C.; Chiang, Y.K.; Jiaang, W.T.; Wu, S.H.; Mahindroo, N.; Chien, C.H.; Lee, S.J.; Chen, X.; Chao, Y.S.; Wu, S.Y. A three-dimensional pharmacophore model for dipeptidyl peptidase IV inhibitors (2007), Eur. J. Med. Chem., 43, 1603-1611.
[Boehringer 2010] Boehringer, M.; Fischer, H.; Hennig, M.; Hunziker, D.; Huwyler, J.; Kuhn, B.; Loeffler, B.M.; Luebbers, T.; Mattei, P.; Narquizian, R.; Sebokova, E.; Sprecher, U.; Wessel, H.P. Aryl- and heteroaryl-substituted aminobenzo[a]quinolizines as dipeptidyl peptidase IV inhibitors (2010), Bioorg. Med. Chem. Lett., 20, 1106-1108.